C1x-C5x:*-O5x:C1y+C2x-C1y+C2x
KEGG reaction class RC02664 (atom-type changes at the reaction centre, the different atoms and the matched atoms)

[Substrate-product pairs]
* beta-Amyrin / 11-Oxo-beta-amyrin

[Reactions]
* beta-Amyrin + 2 [Reduced NADPH---hemoprotein reductase] + 2 Oxygen <=> 11-Oxo-beta-amyrin + 3 H2O + 2 [Oxidized NADPH---hemoprotein reductase] (R09817)

[Orthologs]
* beta-amyrin 11-oxidase [EC:1.14.14.152] (K17875)
